Organism: Homo sapiens
Source: PhosphoSitePlus kinase-substrate dataset
Notation: residue and position, then seven residues on each side, with modifiable residues in lower case

Substrates (1):
- LOXL3 (lysyl oxidase like 3): S704 PNFEVAEsDFTNNAM (in vivo)

Kinase: AK2 (adenylate kinase 2)
